LYPD6 (Homo sapiens): relations recorded in Comparative Toxicogenomics Database
This database curates links between chemicals and genes. Its gene-to-gene pairs are inferred by rule, often only because both genes are linked to the same chemical, so the cited papers may not show a direct effect.

LYPD6 has its expression controlled by NOG [PMID 27188386].
LYPD6 is affected by (-)-epigallocatechin 3-gallate [PMID 22079256]; Resveratrol [PMID 19167446, 23557933]; all-trans-retinoic acid [PMID 21934132, 33167477]; aristolochic acid A [PMID 33212167]; arsenite(3-) [PMID 23974009]; benzo[a]pyrene [PMID 27901495, 32234424]; benzo[e]pyrene [PMID 30157460]; bisphenol A [PMID 31601247]; butanal [PMID 26079696]; chromium(6+) [PMID 30690063]; cobalt dichloride [PMID 19320972]; coumestrol [PMID 19167446]; dorsomorphin [PMID 27188386]; fulvestrant [PMID 31601247]; methapyrilene [PMID 30157460]; nickel atom [PMID 24768652, 25583101]; nickel sulfate [PMID 22714537]; pesticide [PMID 29459480]; phenylmercury acetate [PMID 26272509, 27188386]; potassium chromate [PMID 22079256, 22714537]; silicon dioxide [PMID 25895662]; sodium arsenite [PMID 22714537]; sulforaphane [PMID 31838189]; sunitinib [PMID 31533062]; trichostatin A [PMID 24935251].
LYPD6 is affected by valproic acid [PMID 23179753, 24383497, 24935251, 26272509, 27188386].